Target: SCN9A
Organism: Homo sapiens
Identifier: Q15858
Protein name: Sodium channel protein type 9 subunit alpha

Regulation collected from pathway and interaction resources:
- FGF11 (Fibroblast growth factor 11) inhibits SCN9A [SIGNOR; PMID 20679355]
- FGF12 (Fibroblast growth factor 12) inhibits SCN9A [SIGNOR; PMID 20679355]
- FGF13 (Fibroblast growth factor 13) inhibits SCN9A [SIGNOR; PMID 20679355]
- FGF14 (Fibroblast growth factor 14) inhibits SCN9A [SIGNOR; PMID 20679355]
- FYN (Tyrosine-protein kinase Fyn) activates SCN9A [PhosphoSite, SIGNOR; PMID 29790812]
- NEDD4L (E3 ubiquitin-protein ligase NEDD4-like) inhibits SCN9A [SIGNOR; PMID 23778145]
- AR (Androgen receptor) induces transcription of SCN9A [HTRIdb, SIGNOR; PMID 24493753, 20610535]
- ESR1 (Estrogen receptor) represses transcription of SCN9A [SIGNOR; PMID 22169964]
- ESR2 (Estrogen receptor beta) represses transcription of SCN9A [SIGNOR; PMID 22169964]
- POU4F1 (POU domain, class 4, transcription factor 1) induces transcription of SCN9A [SIGNOR; PMID 24493753]
- USF1 (Upstream stimulatory factor 1) induces transcription of SCN9A [TRRUST, DoRothEA confidence D; PMID 8923453]
- Phosphorylation at Ile848 by PRKCA [PhosphoSite]
- Phosphorylation at Tyr1481 by FYN [PhosphoSite]
- Phosphorylation at Tyr1482 by FYN [PhosphoSite]

Intercellular roles and location: cell surface, extracellular, ion channel, peripheral, plasma membrane, receptor, transmembrane, transporter